Glucose-1-phosphatase (agp, b1002, UniProt P19926); also called G1Pase

Organism: Escherichia coli K-12 MG1655
EC: 3.1.3.10
Location: Periplasm
General function: Involved in acid phosphatase activity
Specific function: Absolutely required for the growth of E.coli in a high- phosphate medium containing G-1-P as the sole carbon source

Pathways:
Glycolysis / Gluconeogenesis (ec00010); Microbial metabolism in diverse environments (ec01120)

Metabolites:
alpha-D-Glucose; D-Galactose; D-Glucose; Galactose 1-phosphate; Glucose 1-phosphate; Inorganic phosphate; Phosphate; Water

Gene Ontology:
Function: acid phosphatase activity; catalytic activity; hydrolase activity; hydrolase activity, acting on ester bonds; phosphatase activity; phosphoric ester hydrolase activity

References:
PMID 9278503, PMID 16738553, PMID 12782623, PMID 9298646, PMID 8905232, PMID 2153660